SynGO synapse annotation of Notch2
GO-CAM causal activity model. Organism: Rattus norvegicus.
Rationale: Figure 4: proximity labeling of synaptic cleft proteins identified NOTCH2. Figure 5e: NOTCH2 was also identified in western blots of synaptosome fractions prepared from adult rat brain. Figure 5g,h: immunofluorescence labeling of endogenous NOTCH2 showed partial localization apposed to Bassoon in both cultured cortical neurons and adult rat brain tissue.. Experimental description: species of the overexpressed protein is not listed, annotating against the identified protein in the proximity labeling assay. "We therefore opted to use dissociated neuron culture, rather than intact brain tissue, to allow for rapid delivery and washout of biotin-phenol, H2O2, and subsequent peroxidase quenchers. At DIV19 (19 days in vitro), our embryonic rat cortical neuron cultures displayed abundant staining of synapse markers ..." antibody: Rabbit anti-Notch2, Abcam, Cat# ab8926 RRID: AB_2267338
Gene products: Notch2

Annotated activities:
1. activity of Notch2 [PMID 27565350]
   occurs in: postsynaptic density membrane (part of glutamatergic synapse (part of cerebral cortex)) [PMID 27565350]